Data on one enzyme class from the literature (BRENDA) (part 14 of 15)
Reaction: breaks a beta-(1->4) bond in the backbone of a xyloglucan and transfers the xyloglucanyl segment on to O-4 of the non-reducing terminal glucose residue of an acceptor, which can be a xyloglucan or an oligosaccharide of xyloglucan

Enzyme: EC 2.4.1.207: xyloglucan:xyloglucosyl transferase.
Names used:
- MXE; Equisetum arvense, Equisetum fluviatile, Equisetum hyemale, Equisetum scirpoides, Equisetum telmateia, Equisetum variegatum, Coleochaete scutata [Fry 2008]
- NXG1; Tropaeolum majus [Mark 2008]
- PrXTH1; Pinus radiata [Morales-Quintana 2019]
- PtnXTH1; Populus tremula [Kuluev 2018]
- PtoXTH27; Populus tomentosa [Jiang 2020]
- PtoXTH34; Populus tomentosa [Jiang 2020]
- PtrXTH1; Populus tremula [Kuluev 2018]
- PttXET; Populus tremula x Populus tremuloides [Piens 2007]
- PttXET16-34; Populus tremula x Populus tremuloides [Piens 2007, Miedes 2013]
- PttXET16A; Populus tremula x Populus tremuloides [Saura-Valls 2006, Piens 2007]
- SIXTH; Solanum lycopersicum [Munoz-Bertomeu 2013]
- SIXTH12; Solanum lycopersicum [Munoz-Bertomeu 2013]
- SkXTH1; Selaginella kraussiana [Van Sandt 2007b]
- SlXET4; Solanum lycopersicum [Munoz-Bertomeu 2013]
- SlXTH1; Solanum lycopersicum [Miedes 2007, Munoz-Bertomeu 2013]
- SlXTH10; Solanum lycopersicum [Miedes 2007]
- SlXTH11; Solanum lycopersicum [Miedes 2007]
- SlXTH12; Solanum lycopersicum [Miedes 2007]
- SlXTH2; Solanum lycopersicum [Miedes 2007]
- SlXTH3; Solanum lycopersicum [Miedes 2007, Munoz-Bertomeu 2013]
- SlXTH4; Solanum lycopersicum [Miedes 2007]
- SlXTH5; Solanum lycopersicum [Saladie 2006, Miedes 2007, Munoz-Bertomeu 2013]
- SlXTH6; Solanum lycopersicum [Miedes 2007]
- SlXTH7; Solanum lycopersicum [Miedes 2007, Munoz-Bertomeu 2013]
- SlXTH8; Solanum lycopersicum [Miedes 2007]
- SlXTH9; Solanum lycopersicum [Miedes 2007, Munoz-Bertomeu 2013]
- tXET-B1; Solanum lycopersicum [Munoz-Bertomeu 2013]
- tXET-B2; Solanum lycopersicum [Munoz-Bertomeu 2013]
- XEH; Diospyros kaki [Han 2016a]
- XET; Brassica oleracea var. botrytis, Tropaeolum majus, Brassica oleracea, Populus tremula x Populus tremuloides, Oryza sativa, Selaginella kraussiana, Solanum lycopersicum, Arabidopsis thaliana, Dianthus caryophyllus, Dimocarpus longan, Phaseolus vulgaris, Gossypium arboreum, Gossypium hirsutum, Gossypium raimondii, Hordeum vulgare, Malus domestica, Actinidia eriantha, Actinidia setosa, Actinidia deliciosa, Actinidia hemsleyana, Actinidia chinensis, Nicotiana tabacum, Equisetum arvense, Equisetum fluviatile, Petroselinum sp., Vigna radiata, Cuscuta reflexa, Diospyros kaki, Pisum sativum, Populus tomentosa, Fragaria vesca, Pinus radiata [Henriksson 2003, Sulova 2003b, Takeda 2004, Bollok 2005, Saura-Valls 2006, Cui 2005, Van Sandt 2007b, Miedes 2007, Liu 2007, Song 2007, Saura-Valls 2008, Piens 2008, Feng 2008, Alonso-Simon 2007, Takeda 2008, Michailidis 2009, Miedes 2009, Mark 2008, Hrmova 2009, Maris 2009, Atkinson 2009, Vaaje-Kolstad 2010b, Miedes 2011, Mohler 2013, Nishikubo 2011]
- XET; further papers [Lee 2010, Miedes 2013, Munoz-Bertomeu 2013, Shi 2015a, Chormova 2015, Zhang 2017, Sharples 2017, Shi 2015b, Olsen 2016, Han 2015b, Olsen 2017, Han 2016b, Ruprecht 2018, Jiang 2020, Witasari 2019, Stratilova 2019, Morales-Quintana 2019]
- XET(6.3) (major enzyme form, XET(6.3) is classified into group II of the XTH phylogeny of glycoside hydrolase family GH16); Tropaeolum majus [Stratilova 2010]
- XET/H; Sinopodophyllum hexandrum [Dogra 2016]
- XET/XTH; Populus tremula x Populus tremuloides [Nishikubo 2007]
- XET02; Malus domestica [Munoz-Bertomeu 2013, Zhang 2017]
- XET16-34; Populus tremula x Populus tremuloides [Baumann 2007]
- XET16A; Populus tremula x Populus tremuloides [Kallas 2005, Johansson 2004, Gustavsson 2005, Miedes 2013]
- XET3 (isozyme); Hordeum vulgare [Vaaje-Kolstad 2010a]
- XET4 (isozyme); Hordeum vulgare [Vaaje-Kolstad 2010a]
- XET5; Hordeum vulgare [Hrmova 2007]
- XET5 (isozyme); Hordeum vulgare [Hrmova 2009]
- XET6 (isozyme); Hordeum vulgare [Vaaje-Kolstad 2010a, Hrmova 2009]
- XET6.3; Tropaeolum majus [Stratilova 2019]
- XTH; Vigna angularis, Oryza sativa, Cicer arietinum, Sagittaria pygmaea, Selaginella kraussiana, Arabidopsis thaliana, Solanum lycopersicum, Hordeum vulgare, Tropaeolum majus, Dianthus caryophyllus, Populus trichocarpa, Populus tremula x Populus tremuloides, Gossypium hirsutum, Diospyros kaki, Malus domestica, Pinus radiata, Brassica oleracea var. botrytis, Vigna radiata, Cuscuta reflexa, Populus tomentosa [Rose 2002, Kaku 2004, Yokoyama 2004, Romo 2005, Ookawara 2005, Van Sandt 2007a, Vissenberg 2005, Van Sandt 2007b, Miedes 2007, Liu 2007, Vaaje-Kolstad 2010a, Maris 2009, Stratilova 2010, Maris 2011, Harada 2011, Xu 2010, Nishikubo 2011, Lee 2010, Zhu 2013, Miedes 2013, Munoz-Bertomeu 2013, Shi 2015a, Valenzuela 2014, Zhang 2017, Sharples 2017]
- XTH; further papers [Olsen 2016, Han 2015b, Olsen 2017, Nguyen-Phan 2019, Jiang 2020, Fu 2019]
- XTH/XET; Pisum sativum, Allium ampeloprasum, Daucus carota, Cucumis sativus, Tropaeolum majus, Piper sp., Lactuca sativa ssp. capitata, Lotus japonicus [Farkas 2005, Mohand 2006, Maekawa 2005]
- XTH1; Medicago truncatula, Cicer arietinum, Vigna radiata, Apium graveolens, Brassica rapa subsp. oleifera, Diospyros kaki, Ananas comosus, Pinus radiata [Maldonado-Mendoza 2005, Jimenez 2006, Yun 2005, Divol 2007, Shin 2006, Han 2015a, Li 2019, Morales-Quintana 2019]
- XTH1 (isozyme); Gossypium arboreum, Gossypium hirsutum, Gossypium raimondii, Solanum lycopersicum, Actinidia eriantha, Malus domestica [Michailidis 2009, Miedes 2009, Atkinson 2009]
- XTH1 (shows both transglycosylase and hydrolase activities when assayed in vitro (depending on the substrates), however, in planta the enzyme acts only as a hydrolase to degrade storage xyloglucan); Tropaeolum majus [Schroeder 2009]
- XTH10; Malus domestica [Zhang 2017]
- XTH10 (isozyme); Actinidia deliciosa, Malus domestica [Atkinson 2009]
- XTH11 (isozyme); Malus domestica, Actinidia chinensis [Atkinson 2009]
- XTH12 (isozyme); Solanum lycopersicum, Actinidia eriantha [Miedes 2009, Atkinson 2009]
- XTH13 (isozyme); Actinidia deliciosa [Atkinson 2009]
- XTH14 (isozyme); Arabidopsis thaliana, Actinidia chinensis [Maris 2009, Atkinson 2009]
- XTH15; Arabidopsis thaliana [Shi 2015a, Shi 2015b]
- XTH18; Arabidopsis thaliana [Miedes 2013]
- XTH19; Arabidopsis thaliana [Miedes 2013]
- XTH2; Diospyros kaki, Malus domestica [Han 2015a, Zhang 2017]
- XTH2 (isozyme); Solanum lycopersicum, Actinidia setosa, Malus domestica [Miedes 2009, Atkinson 2009]
- XTH20; Arabidopsis thaliana [Miedes 2013]
- XTH24; Arabidopsis thaliana [Takeda 2008]
- XTH26 (isozyme); Arabidopsis thaliana [Maris 2009]
- XTH28; Arabidopsis thaliana [Kurasawa 2009]
- XTH3; Capsicum annuum, Diospyros kaki [Cho 2006, Han 2015a]
- XTH3 (isozyme); Solanum lycopersicum, Actinidia eriantha, Malus domestica [Miedes 2009, Atkinson 2009]
- XTH30; Arabidopsis thaliana [Yan 2019]
- XTH31; Arabidopsis thaliana [Shi 2015a, Shi 2015b]
- XTH33; Arabidopsis thaliana [Divol 2007]
- XTH4; Diospyros kaki [Han 2015a]
- XTH4 (isozyme); Solanum lycopersicum, Actinidia deliciosa, Malus domestica [Miedes 2009, Atkinson 2009]
- XTH5; Diospyros kaki [Han 2015a]
- XTH5 (isozyme); Solanum lycopersicum, Actinidia deliciosa, Malus domestica [Miedes 2009, Atkinson 2009]
- XTH6; Solanum lycopersicum, Diospyros kaki, Fragaria vesca [Munoz-Bertomeu 2013, Han 2016a, Witasari 2019]
- XTH6 (isozyme); Solanum lycopersicum, Actinidia deliciosa, Malus domestica [Miedes 2009, Atkinson 2009]
- XTH7; Diospyros kaki [Han 2016a]
- XTH7 (isozyme); Solanum lycopersicum, Actinidia deliciosa, Malus domestica [Miedes 2009, Atkinson 2009]
- XTH8 (isozyme); Solanum lycopersicum, Actinidia deliciosa, Malus domestica [Miedes 2009, Atkinson 2009]
- XTH9; Fragaria vesca [Witasari 2019]
- XTH9 (isozyme); Solanum lycopersicum, Actinidia hemsleyana, Malus domestica [Miedes 2009, Atkinson 2009]
- xyloglucan endo-transglucosylase; Hordeum vulgare [Hrmova 2007]
- xyloglucan endo-transglycosylase; Tropaeolum majus, Populus tremula x Populus tremuloides, Populus tremula [Sulova 2003b, Saura-Valls 2008, Piens 2008, Piens 2007, Mark 2008, Mark 2011, Nishikubo 2011, Kuluev 2018]
- xyloglucan endo-transglycosylase/hydrolase; Sinopodophyllum hexandrum, Pinus radiata [Dogra 2016, Valenzuela 2014, Morales-Quintana 2019]
- xyloglucan endo-transglycosylase/xyloglucan endo-transglycosylase/hydrolase; Populus tremula x Populus tremuloides [Nishikubo 2007]
- xyloglucan endo-transglycosylases/hydrolase; Populus tremula x Populus tremuloides [Nishikubo 2011]
- xyloglucan endohydrolase; Diospyros kaki [Han 2016a]
- xyloglucan endotransglucosylase; Vigna angularis, Brassica oleracea, Selaginella kraussiana, Solanum lycopersicum, Dianthus caryophyllus, Phaseolus vulgaris, Arabidopsis thaliana, Nicotiana tabacum, Equisetum arvense, Equisetum fluviatile, Petroselinum sp., Malus domestica, Brassica oleracea var. botrytis, Vigna radiata, Cuscuta reflexa, Diospyros kaki, Populus tomentosa, Fragaria vesca [Kaku 2004, Takeda 2004, Van Sandt 2007b, Miedes 2007, Song 2007, Alonso-Simon 2007, Takeda 2008, Miedes 2009, Miedes 2011, Mohler 2013, Chormova 2015, Zhang 2017, Sharples 2017, Shi 2015b, Olsen 2016, Olsen 2017, Han 2016b, Jiang 2020, Witasari 2019]
- xyloglucan endotransglucosylase 16A; Populus tremula x Populus tremuloides [Johansson 2004]
- xyloglucan endotransglucosylase-hydrolase30; Arabidopsis thaliana [Yan 2019]
- xyloglucan endotransglucosylase/endohydrolase; Selaginella kraussiana [Van Sandt 2007b]
- xyloglucan endotransglucosylase/hydrolase; Oryza sativa, Medicago truncatula, Solanum lycopersicum, Cicer arietinum, Sagittaria pygmaea, Capsicum annuum, Zea mays, Arabidopsis thaliana, Tropaeolum majus, Malus domestica, Actinidia eriantha, Actinidia setosa, Actinidia deliciosa, Actinidia hemsleyana, Actinidia chinensis, Dianthus caryophyllus, Diospyros kaki, Brassica oleracea var. botrytis, Vigna radiata, Cuscuta reflexa, Hordeum vulgare [Yokoyama 2004, Maldonado-Mendoza 2005, Saladie 2006, Romo 2005, Ookawara 2005, Cho 2006, Jimenez 2006, Miedes 2007, Genovesi 2008, Liu 2007, Miedes 2009, Kurasawa 2009, Schroeder 2009, Maris 2009, Atkinson 2009, Maris 2011, Harada 2011, Zhu 2013, Munoz-Bertomeu 2013, Shi 2015a, Zhang 2017, Sharples 2017, Shi 2015b, Olsen 2016, Han 2016b]
- xyloglucan endotransglucosylase/hydrolase; further papers [Nguyen-Phan 2019, Fu 2019]
- xyloglucan endotransglucosylases/hydrolase; Cuscuta reflexa [Olsen 2017]
- xyloglucan endotransglycosylase; Populus tremula x Populus tremuloides, Betula pendula, Gerbera hybrid cultivar, Dimocarpus longan, Gossypium arboreum, Gossypium hirsutum, Gossypium raimondii, Hordeum vulgare, Tropaeolum majus, Malus domestica, Actinidia eriantha, Actinidia setosa, Actinidia deliciosa, Actinidia hemsleyana, Actinidia chinensis, Diospyros kaki, Arabidopsis thaliana, Pisum sativum [Bollok 2005, Saura-Valls 2006, Toikkanen 2007, Feng 2008, Michailidis 2009, Vaaje-Kolstad 2010a, Hrmova 2009, Stratilova 2010, Atkinson 2009, Vaaje-Kolstad 2010b, Han 2015b, Ruprecht 2018]
- xyloglucan endotransglycosylase 16A; Brassica oleracea var. botrytis, Populus tremula x Populus tremuloides [Henriksson 2003, Kallas 2005, Gustavsson 2005]
- xyloglucan endotransglycosylase/hydrolase; Pisum sativum, Allium ampeloprasum, Daucus carota, Cucumis sativus, Tropaeolum majus, Piper sp., Lactuca sativa ssp. capitata, Selaginella kraussiana, Arabidopsis thaliana, Apium graveolens, Hordeum vulgare, Populus trichocarpa, Gossypium hirsutum, Diospyros kaki, Populus tomentosa [Farkas 2005, Mohand 2006, Van Sandt 2007a, Divol 2007, Vaaje-Kolstad 2010a, Stratilova 2010, Xu 2010, Lee 2010, Han 2015a, Han 2016a, Han 2015b, Jiang 2020]
- xyloglucan endotransglycosylase/hydrolase1; Vigna radiata [Yun 2005]
- xyloglucan endotransglycosylation activity; Gossypium hirsutum [Lee 2010]
- xyloglucan hydrolase; Vigna angularis [Kaku 2004]
- xyloglucan xyloglucosyl transferase; Hordeum vulgare, Tropaeolum majus [Hrmova 2007, Hrmova 2009, Vaaje-Kolstad 2010b, Stratilova 2019]
- xyloglucan xyloglucosyl transferases; Hordeum vulgare [Vaaje-Kolstad 2010a]
- xyloglucanase 1; Tropaeolum majus [Mark 2008]
- ZmXTH1 (in addition to ZmXTH1 and Zm1005, six other XTH genes are identified in maize EST databases); Zea mays [Genovesi 2008]

References:
[Rose 2002] Rose, J.K.C.; Braam, J.; Fry, S.C.; Nishitani, K. The XTH family of enzymes involved in xyloglucan endotransglucosylation and endohydrolysis: Current perspectives and a new unifying nomenclature (2002), Plant Cell Physiol., 43, 1421-1435.
[Henriksson 2003] Henriksson, H.; Denman, S.E.; Campuzano, I.D.; Ademark, P.; Master, E.R.; Teeri, T.T.; Brumer, H. N-linked glycosylation of native and recombinant cauliflower xyloglucan endotransglycosylase 16A (2003), Biochem. J., 375, 61-73.
[Kallas 2005] Kallas, A.M.; Piens, K.; Denman, S.E.; Henriksson, H.; Faldt, J.; Johansson, P.; Brumer, H.; Teeri, T.T. Enzymatic properties of native and deglycosylated hybrid aspen (Populus tremulaxtremuloides) xyloglucan endotransglycosylase 16A expressed in Pichia pastoris (2005), Biochem. J., 390, 105-113.
[Johansson 2004] Johansson, P.; Brumer, H.3rd.; Baumann, M.J.; Kallas, A.M.; Henriksson, H.; Denman, S.E.; Teeri, T.T.; Jones, T.A. Crystal structures of a poplar xyloglucan endotransglycosylase reveal details of transglycosylation acceptor binding (2004), Plant Cell, 16, 874-886.
[Kaku 2004] Kaku, T.; Tabuchi, A.; Wakabayashi, K.; Hoson, T. Xyloglucan oligosaccharides cause cell wall loosening by enhancing xyloglucan endotransglucosylase/hydrolase activity in azuki bean epicotyls (2004), Plant Cell Physiol., 45, 77-82.
[Yokoyama 2004] Yokoyama, R.; Rose, J.K.; Nishitani, K. A surprising diversity and abundance of xyloglucan endotransglucosylase/hydrolases in rice. Classification and expression analysis (2004), Plant Physiol., 134, 1088-1099.
[Sulova 2003b] Sulova, Z.; Baran, R.; Farkas, V. Divergent modes of action on xyloglucan of two isoenzymes of xyloglucan endo-transglycosylase from Tropaeolum majus (2003), Plant Physiol. Biochem., 41, 431-437.
[Farkas 2005] Farkas, V.; Ait-Mohand, F.; Stratilova, E. Sensitive detection of transglycosylating activity of xyloglucan endotransglycosylase/hydrolase (XTH) after isoelectric focusing in polyacrylamide gels (2005), Plant Physiol. Biochem., 43, 431-435.
[Takeda 2004] Takeda, T.; Fry, S.C. Control of xyloglucan endotransglucosylase activity by salts and anionic polymers (2004), Planta, 219, 722-732.
[Maldonado-Mendoza 2005] Maldonado-Mendoza, I.E.; Dewbre, G.R.; Blaylock, L.; Harrison, M.J. Expression of a xyloglucan endotransglucosylase/hydrolase gene, Mt-XTH1, from Medicago truncatula is induced systemically in mycorrhizal roots (2005), Gene, 345, 191-197.
[Saladie 2006] Saladie, M.; Rose, J.K.; Cosgrove, D.J.; Catala, C. Characterization of a new xyloglucan endotransglucosylase/hydrolase (XTH) from ripening tomato fruit and implications for the diverse modes of enzymic action (2006), Plant J., 47, 282-295.
[Romo 2005] Romo, S.; Jimenez, T.; Labrador, E.; Dopico, B. The gene for a xyloglucan endotransglucosylase/hydrolase from Cicer arietinum is strongly expressed in elongating tissues (2005), Plant Physiol. Biochem., 43, 169-176.
[Ookawara 2005] Ookawara, R.; Satoh, S.; Yoshioka, T.; Ishizawa, K. Expression of alpha-expansin and xyloglucan endotransglucosylase/hydrolase genes associated with shoot elongation enhanced by anoxia, ethylene and carbon dioxide in arrowhead (Sagittaria pygmaea Miq.) tubers (2005), Ann. Bot., 96, 693-702.
[Bollok 2005] Bollok, M.; Henriksson, H.; Kallas, A.; Jahic, M.; Teeri, T.T.; Enfors, S.O. Production of poplar xyloglucan endotransglycosylase using the methylotrophic yeast Pichia pastoris (2005), Appl. Biochem. Biotechnol., 126, 61-77.
[Saura-Valls 2006] Saura-Valls, M.; Faure, R.; Ragas, S.; Piens, K.; Brumer, H.; Teeri, T.T.; Cottaz, S.; Driguez, H.; Planas, A. Kinetic analysis using low-molecular mass xyloglucan oligosaccharides defines the catalytic mechanism of a Populus xyloglucan endotransglycosylase (2006), Biochem. J., 395, 99-106.
[Gustavsson 2005] Gustavsson, M.T.; Persson, P.V.; Iversen, T.; Martinelle, M.; Hult, K.; Teeri, T.T.; Brumer, H. Modification of cellulose fiber surfaces by use of a lipase and a xyloglucan endotransglycosylase (2005), Biomacromolecules, 6, 196-203.
[Mohand 2006] Mohand, F.A.; Farkas, V. Screening for hetero-transglycosylating activities in extracts from nasturtium (Tropaeolum majus) (2006), Carbohydr. Res., 341, 577-581.
[Cho 2006] Cho, S.K.; Kim, J.E.; Park, J.A.; Eom, T.J.; Kim, W.T. Constitutive expression of abiotic stress-inducible hot pepper CaXTH3, which encodes a xyloglucan endotransglucosylase/hydrolase homolog, improves drought and salt tolerance in transgenic Arabidopsis plants (2006), FEBS Lett., 580, 3136-3144.
[Hrmova 2007] Hrmova, M.; Farkas, V.; Lahnstein, J.; Fincher, G.B. A Barley xyloglucan xyloglucosyl transferase covalently links xyloglucan, cellulosic substrates, and (1,3;1,4)-beta-D-glucans (2007), J. Biol. Chem., 282, 12951-12962.
[Maekawa 2005] Maekawa, T.; Hayashi, M.; Murooka, Y. Root hair abundant genes LjRH101 and LjRH102 encode peroxidase and xyloglucan endotransglycosylase in Lotus japonicus (2005), J. Biosci. Bioeng., 99, 84-86.
[Toikkanen 2007] Toikkanen, J.H.; Niku-Paavola, M.L.; Bailey, M.; Immanen, J.; Rintala, E.; Elomaa, P.; Helariutta, Y.; Teeri, T.H.; Fagerstroem, R. Expression of xyloglucan endotransglycosylases of Gerbera hybrida and Betula pendula in Pichia pastoris (2007), J. Biotechnol., 130, 161-170.
[Cui 2005] Cui, D.; Neill, S.J.; Tang, Z.; Cai, W. Gibberellin-regulated XET is differentially induced by auxin in rice leaf sheath bases during gravitropic bending (2005), J. Exp. Bot., 56, 1327-1334.
[Jimenez 2006] Jimenez, T.; Martin, I.; Labrador, E.; Dopico, B. The immunolocation of a xyloglucan endotransglucosylase/hydrolase specific to elongating tissues in Cicer arietinum suggests a role in the elongation of vascular cells (2006), J. Exp. Bot., 57, 3979-3988.
[Yun 2005] Yun, H.S.; Kwon, C.; Kang, B.G.; Lee, J.S.; Han, T.; Chang, S.C.; Kim, S. A xyloglucan endotransglycosylase/hydrolase1, VrXTH1, is associated with cell elongation in mungbean hypocotyls (2005), Physiol. Plant., 125, 106-113.
[Van Sandt 2007a] Van Sandt, V.S.; Guisez, Y.; Verbelen, J.P.; Vissenberg, K. Xyloglucan endotransglycosylase/hydrolase (XTH) is encoded by a multi-gene family in the primitive vascular land plant Selaginella kraussiana (2007), Plant Biol., 9, 142-146.
[Baumann 2007] Baumann, M.J.; Ekloef, J.M.; Michel, G.; Kallas, A.M.; Teeri, T.T.; Czjzek, M.; Brumer, H. Structural evidence for the evolution of xyloglucanase activity from xyloglucan endo-transglycosylases: Biological implications for cell wall metabolism (2007), Plant Cell, 19, 1947-1963.
[Divol 2007] Divol, F.; Vilaine, F.; Thibivilliers, S.; Kusiak, C.; Sauge, M.H.; Dinant, S. Involvement of the xyloglucan endotransglycosylase/hydrolases encoded by celery XTH1 and Arabidopsis XTH33 in the phloem response to aphids (2007), Plant Cell Environ., 30, 187-201.
[Vissenberg 2005] Vissenberg, K.; Oyama, M.; Osato, Y.; Yokoyama, R.; Verbelen, J.P.; Nishitani, K. Differential expression of AtXTH17, AtXTH18, AtXTH19 and AtXTH20 genes in Arabidopsis roots. Physiological roles in specification in cell wall construction (2005), Plant Cell Physiol., 46, 192-200.
[Nishikubo 2007] Nishikubo, N.; Awano, T.; Banasiak, A.; Bourquin, V.; Ibatullin, F.; Funada, R.; Brumer, H.; Teeri, T.T.; Hayashi, T.; Sundberg, B.; Mellerowicz, E.J. Xyloglucan endo-transglycosylase (XET) functions in gelatinous layers of tension wood fibers in poplar - A glimpse into the mechanism of the balancing act of trees (2007), Plant Cell Physiol., 48, 843-855.
[Shin 2006] Shin, Y.K.; Yum, H.; Kim, E.S.; Cho, H.; Gothandam, K.M.; Hyun, J.; Chung, Y.Y. BcXTH1, a Brassica campestris homologue of Arabidopsis XTH9, is associated with cell expansion (2006), Planta, 224, 32-41.
[Van Sandt 2007b] Van Sandt, V.S.; Suslov, D.; Verbelen, J.P.; Vissenberg, K. Xyloglucan endotransglucosylase activity loosens a plant cell wall (2007), Ann. Bot., 100, 1467-1473.
[Miedes 2007] Miedes, E.; Lorences, E.P. The implication of xyloglucan endotransglucosylase/hydrolase (XTHs) in tomato fruit infection by Penicillium expansum Link. A (2007), J. Agric. Food Chem., 55, 9021-9026.
[Genovesi 2008] Genovesi, V.; Fornale, S.; Fry, S.C.; Ruel, K.; Ferrer, P.; Encina, A.; Sonbol, F.M.; Bosch, J.; Puigdomenech, P.; Rigau, J.; Caparros-Ruiz, D. ZmXTH1, a new xyloglucan endotransglucosylase/hydrolase in maize, affects cell wall structure and composition in Arabidopsis thaliana (2008), J. Exp. Bot., 59, 875-889.
[Liu 2007] Liu, Y.B.; Lu, S.M.; Zhang, J.F.; Liu, S.; Lu, Y.T. A xyloglucan endotransglucosylase/hydrolase involves in growth of primary root and alters the deposition of cellulose in Arabidopsis (2007), Planta, 226, 1547-1560.
[Song 2007] Song, L.; Wang, Y.; Lu, W.; Wu, G.; Jiang, Y.; Gao, H. Differential expressions of expansin and xyloglucan endotransglucosylase genes by adenosine triphosphate of cut carnation flowers during senescence (2007), Int. J. Agric. Res., 2, 945-951.
[Saura-Valls 2008] Saura-Valls, M.; Faure, R.; Brumer, H.; Teeri, T.T.; Cottaz, S.; Driguez, H.; Planas, A. Active-site mapping of a Populus xyloglucan endo-transglycosylase with a library of xylogluco-oligosaccharides (2008), J. Biol. Chem., 283, 21853-21863.
[Piens 2008] Piens, K.; Faure, R.; Sundqvist, G.; Baumann, M.J.; Saura-Valls, M.; Teeri, T.T.; Cottaz, S.; Planas, A.; Driguez, H.; Brumer, H. Mechanism-based labeling defines the free energy change for formation of the covalent glycosyl-enzyme intermediate in a xyloglucan endo-transglycosylase (2008), J. Biol. Chem., 283, 21864-21872.
[Piens 2007] Piens, K.; Henriksson, A.M.; Gullfot, F.; Lopez, M.; Faure, R.; Ibatullin, F.M.; Teeri, T.T.; Driguez, H.; Brumer, H. Glycosynthase activity of hybrid aspen xyloglucan endo-transglycosylase PttXET16-34 nucleophile mutants (2007), Org. Biomol. Chem., 5, 3971-3978.
[Fry 2008] Fry, S.C.; Mohler, K.E.; Nesselrode, B.H.; Frankova, L. Mixed-linkage beta-glucan: xyloglucan endotransglucosylase, a novel wall-remodelling enzyme from Equisetum (horsetails) and charophytic algae (2008), Plant J., 55, 240-252.
[Feng 2008] Feng, H.; Zhong, Y.; Xie, H.; Chen, J.; Li, J.; Lu, W. Differential expression and regulation of longan XET genes in relation to fruit growth (2008), Plant Sci., 174, 32-37.
[Alonso-Simon 2007] Alonso-Simon, A.; Garcia-Angulo, P.; Encina, A.E.; Alvarez, J.M.; Acebes, J.L.; Hayashi, T. Increase in XET activity in bean (Phaseolus vulgaris L.) cells habituated to dichlobenil (2007), Planta, 226, 765-771.
[Takeda 2008] Takeda, T.; Miller, J.G.; Fry, S.C. Anionic derivatives of xyloglucan function as acceptor but not donor substrates for xyloglucan endotransglucosylase activity (2008), Planta, 227, 893-905.
[Michailidis 2009] Michailidis, G.; Argiriou, A.; Darzentas, N.; Tsaftaris, A. Analysis of xyloglucan endotransglycosylase/hydrolase (XTH) genes from allotetraploid (Gossypium hirsutum) cotton and its diploid progenitors expressed during fiber elongation (2009), J. Plant Physiol., 166, 403-416.
[Miedes 2009] Miedes, E.; Lorences, E.P. Xyloglucan endotransglucosylase/hydrolases (XTHs) during tomato fruit growth and ripening (2009), J. Plant Physiol., 166, 489-498.
[Kurasawa 2009] Kurasawa, K.; Matsui, A.; Yokoyama, R.; Kuriyama, T.; Yoshizumi, T.; Matsui, M.; Suwabe, K.; Watanabe, M.; Nishitani, K. The AtXTH28 gene, a xyloglucan endotransglucosylase/hydrolase, is involved in automatic self-pollination in Arabidopsis thaliana (2009), Plant Cell Physiol., 50, 413-422.
[Mark 2008] Mark, P.; Baumann, M.J.; Ekloef, J.M.; Gullfot, F.; Michel, G.; Kallas, A.M.; Teeri, T.T.; Brumer, H.; Czjzek, M. Analysis of nasturtium TmNXG1 complexes by crystallography and molecular dynamics provides detailed insight into substrate recognition by family GH16 xyloglucan endo-transglycosylases and endo-hydrolases (2008), Proteins, 75, 820-836.
[Schroeder 2009] Schroeder, R.; Atkinson, R.G.; Redgwell, R.J. Re-interpreting the role of endo-beta-mannanases as mannan endotransglycosylase/hydrolases in the plant cell wall (2009), Ann. Bot., 104, 197-204.
[Vaaje-Kolstad 2010a] Vaaje-Kolstad, G.; Farkas, V.; Fincher, G.B.; Hrmova, M. Barley xyloglucan xyloglucosyl transferases bind xyloglucan-derived oligosaccharides in their acceptor-binding regions in multiple conformational states (2010), Arch. Biochem. Biophys., 496, 61-68.
[Hrmova 2009] Hrmova, M.; Farkas, V.; Harvey, A.J.; Lahnstein, J.; Wischmann, B.; Kaewthai, N.; Ezcurra, I.; Teeri, T.T.; Fincher, G.B. Substrate specificity and catalytic mechanism of a xyloglucan xyloglucosyl transferase HvXET6 from barley (Hordeum vulgare L.) (2009), FEBS J., 276, 437-456.
[Maris 2009] Maris, A.; Suslov, D.; Fry, S.C.; Verbelen, J.P.; Vissenberg, K. Enzymic characterization of two recombinant xyloglucan endotransglucosylase/hydrolase (XTH) proteins of Arabidopsis and their effect on root growth and cell wall extension (2009), J. Exp. Bot., 60, 3959-3972.
[Stratilova 2010] Stratilova, E.; Ait-Mohand, F.; Rehulka, P.; Garajova, S.; Flodrova, D.; Rehulkova, H.; Farkas, V. Xyloglucan endotransglycosylases (XETs) from germinating nasturtium (Tropaeolum majus) seeds: Isolation and characterization of the major form (2010), Plant Physiol. Biochem., 48, 207-215.
[Atkinson 2009] Atkinson, R.; Johnston, S.; Yauk, Y.; Sharma, N.; Schroeder, R. Analysis of xyloglucan endotransglucosylase/hydrolase (XTH) gene families in kiwifruit and apple (2009), Postharvest Biol. Technol., 51, 149-157.
[Maris 2011] Maris, A.; Kaewthai, N.; Ekloef, J.M.; Miller, J.G.; Brumer, H.; Fry, S.C.; Verbelen, J.P.; Vissenberg, K. Differences in enzymic properties of five recombinant xyloglucan endotransglucosylase/hydrolase (XTH) proteins of Arabidopsis thaliana (2011), J. Exp. Bot., 62, 261-271.
[Harada 2011] Harada, T.; Torii, Y.; Morita, S.; Onodera, R.; Hara, Y.; Yokoyama, R.; Nishitani, K.; Satoh, S. Cloning, characterization, and expression of xyloglucan endotransglucosylase/hydrolase and expansin genes associated with petal growth and development during carnation flower opening (2011), J. Exp. Bot., 62, 815-823.
[Vaaje-Kolstad 2010b] Vaaje-Kolstad, G.; Farkas, V.; Hrmova, M.; Fincher, G.B. Xyloglucan xyloglucosyl transferases from barley (Hordeum vulgare L.) bind oligomeric and polymeric xyloglucan molecules in their acceptor binding sites (2010), Biochim. Biophys. Acta, 1800, 674-684.
[Xu 2010] Xu, Q.; Ye, X.; Li, L.Y.; Cheng, Z.M.; Guo, H. Structural basis for the action of xyloglucan endotransglycosylases/hydrolases: insights from homology modeling (2010), Interdiscip. Sci., 2, 133-139.
[Miedes 2011] Miedes, E.; Zarra, I.; Hoson, T.; Herbers, K.; Sonnewald, U.; Lorences, E.P. Xyloglucan endotransglucosylase and cell wall extensibility (2011), J. Plant Physiol., 168, 196-203.
[Mark 2011] Mark, P.; Zhang, Q.; Czjzek, M.; Brumer, H.; Γ…gren, H. Molecular dynamics simulations of a branched tetradecasaccharide substrate in the active site of a xyloglucan endo-transglycosylase (2011), Mol. Simul., 37, 1001-1013.
[Mohler 2013] Mohler, K.E.; Simmons, T.J.; Fry, S.C. Mixed-linkage glucan:xyloglucan endotransglucosylase (MXE) re-models hemicelluloses in Equisetum shoots but not in barley shoots or Equisetum callus (2013), New Phytol., 197, 111-122.
[Nishikubo 2011] Nishikubo, N.; Takahashi, J.; Roos, A.A.; Derba-Maceluch, M.; Piens, K.; Brumer, H.; Teeri, T.T.; Stalbrand, H.; Mellerowicz, E.J. Xyloglucan endo-transglycosylase-mediated xyloglucan rearrangements in developing wood of hybrid aspen (2011), Plant Physiol., 155, 399-413.
[Lee 2010] Lee, J.; Burns, T.H.; Light, G.; Sun, Y.; Fokar, M.; Kasukabe, Y.; Fujisawa, K.; Maekawa, Y.; Allen, R.D. Xyloglucan endotransglycosylase/hydrolase genes in cotton and their role in fiber elongation (2010), Planta, 232, 1191-1205.
[Zhu 2013] Zhu, Q.; Zhang, Z.; Rao, J.; Huber, D.; Lv, J.; Hou, Y.; Song, K. Identification of xyloglucan endotransglucosylase/hydrolase genes (XTHs) and their expression in persimmon fruit as influenced by 1-methylcyclopropene and gibberellic acid during storage at ambient temperature (2013), Food Chem., 138, 471-477.
[Miedes 2013] Miedes, E.; Suslov, D.; Vandenbussche, F.; Kenobi, K.; Ivakov, A.; Van Der Straeten, D.; Lorences, E.P.; Mellerowicz, E.J.; Verbelen, J.P.; Vissenberg, K. Xyloglucan endotransglucosylase/hydrolase (XTH) overexpression affects growth and cell wall mechanics in etiolated Arabidopsis hypocotyls (2013), J. Exp. Bot., 64, 2481-2497.
[Munoz-Bertomeu 2013] Munoz-Bertomeu, J.; Miedes, E.; Lorences, E.P. Expression of xyloglucan endotransglucosylase/hydrolase (XTH) genes and XET activity in ethylene treated apple and tomato fruits (2013), J. Plant Physiol., 170, 1194-1201.
[Shi 2015a] Shi, Y.Z.; Zhu, X.F.; Miller, J.G.; Gregson, T.; Zheng, S.J.; Fry, S.C. Distinct catalytic capacities of two aluminium-repressed Arabidopsis thaliana xyloglucan endotransglucosylase/hydrolases, XTH15 and XTH31, heterologously produced in Pichia (2015), Phytochemistry, 112, 160-169.
[Chormova 2015] Chormova, D.; Franková, L.; Defries, A.; Cutler, S.; Fry, S. Discovery of small molecule inhibitors of xyloglucan endotransglucosylase (XET) activity by high-throughput screening (2015), Phytochemistry, 117, 220-236.
[Dogra 2016] Dogra, V.; Sharma, R.; Yelam, S. Xyloglucan endo-transglycosylase/hydrolase (XET/H) gene is expressed during the seed germination in Podophyllum hexandrum: a high altitude Himalayan plant (2016), Planta, 244, 205-215.
[Han 2015a] Han, Y.; Zhu, Q.; Zhang, Z.; Meng, K.; Hou, Y.; Ban, Q.; Suo, J.; Rao, J. Analysis of xyloglucan endotransglycosylase/hydrolase (XTH) genes and diverse roles of isoenzymes during persimmon fruit development and postharvest softening (2015), PLoS ONE, 10, e0123668.
[Valenzuela 2014] Valenzuela, C.; Ramos, P.; Carrasco, C.; Moya-Leon, M.; Herrera, R. Cloning and characterization of a xyloglucan endo-transglycosylase/hydrolase gene expressed in response to inclination in radiata pine seedlings (2014), Tree Genet. Genomes, 10, 1305-1315.
[Han 2016a] Han, Y.; Ban, Q.; Hou, Y.; Meng, K.; Suo, J.; Rao, J. Isolation and characterization of two persimmon xyloglucan endotransglycosylase/hydrolase (XTH) genes that have divergent functions in cell wall modification and fruit postharvest softening (2016), Front. Plant Sci., 7, 624 .
[Zhang 2017] Zhang, Z.; Wang, N.; Jiang, S.; Xu, H.; Wang, Y.; Wang, C.; Li, M.; Liu, J.; Qu, C.; Liu, W.; Wu, S.; Chen, X.; Chen, X. Analysis of the xyloglucan endotransglucosylase/hydrolase gene family during apple fruit ripening and softening (2017), J. Agric. Food Chem., 65, 429-434 .
[Sharples 2017] Sharples, S.C.; Nguyen-Phan, T.C.; Fry, S.C. Xyloglucan endotransglucosylase/hydrolases (XTHs) are inactivated by binding to glass and cellulosic surfaces, and released in active form by a heat-stable polymer from cauliflower florets (2017), J. Plant Physiol., 218, 135-143 .
[Shi 2015b] Shi, Y.; Zhu, X.; Miller, J.; Gregson, T.; Zheng, S.; Fry, S. Distinct catalytic capacities of two aluminium-repressed Arabidopsis thaliana xyloglucan endotransglucosylase/hydrolases, XTH15 and XTH31, heterologously produced in Pichia (2015), Phytochemistry, 112, 160-169 .
[Olsen 2016] Olsen, S.; Popper, Z.; Krause, K. Two sides of the same coin xyloglucan endotransglucosylases/hydrolases in host infection by the parasitic plant Cuscuta (2016), Plant Signal. Behav., 11, e1145336 .
[Han 2015b] Han, Y.; Zhu, Q.; Zhang, Z.; Meng, K.; Hou, Y.; Ban, Q.; Suo, J.; Rao, J. Analysis of xyloglucan endotransglycosylase/hydrolase (XTH) genes and diverse roles of isoenzymes during persimmon fruit development and postharvest softening (2015), PLoS ONE, 10, e0123668 .
[Olsen 2017] Olsen, S.; Krause, K. Activity of xyloglucan endotransglucosylases/hydrolases suggests a role during host invasion by the parasitic plant Cuscuta reflexa (2017), PLoS ONE, 12, e0176754 .
[Han 2016b] Han, Y.; Ban, Q.; Li, H.; Hou, Y.; Jin, M.; Han, S.; Rao, J. DkXTH8, a novel xyloglucan endotransglucosylase/hydrolase in persimmon, alters cell wall structure and promotes leaf senescence and fruit postharvest softening (2016), Sci. Rep., 6, 39155 .
[Nguyen-Phan 2019] Nguyen-Phan, T.C.; Fry, S.C. Functional and chemical characterization of XAF a heat-stable plant polymer that activates xyloglucan endotransglucosylase/hydrolase (XTH) (2019), Ann. Bot., 124, 131-148 .
[Ruprecht 2018] Ruprecht, C.; Dallabernardina, P.; Smith, P.; Urbanowicz, B.; Pfrengle, F. Analyzing xyloglucan endotransglycosylases by incorporating synthetic oligosaccharides into plant cell walls (2018), ChemBioChem, 19, 793-798 .
[Li 2019] Li, Q.; Li, H.; Yin, C.; Wang, X.; Jiang, Q.; Zhang, R.; Ge, F.; Chen, Y.; Yang, L. Genome-wide identification and characterization of xyloglucan endotransglycosylase/hydrolase in ananas comosus during development (2019), Genes (Basel), 10, 537 .
[Jiang 2020] Jiang, Y.; Li, Y.; Lu, C.; Tang, Y.; Jiang, X.; Gai, Y. Isolation and characterization of Populus xyloglucan endotransglycosylase/hydrolase (XTH) involved in osmotic stress responses (2020), Int. J. Biol. Macromol., 155, 1277-1287 .
[Yan 2019] Yan, J.; Huang, Y.; He, H.; Han, T.; Di, P.; Sechet, J.; Fang, L.; Liang, Y.; Scheller, H.; Mortimer, J.; Ni, L.; Jiang, M.; Hou, X.; Zhang, A.; Zhang, J. Xyloglucan endotransglucosylase-hydrolase30 negatively affects salt tolerance in Arabidopsis (2019), J. Exp. Bot., 70, 5495-5506 .
[Fu 2019] Fu, M.M.; Liu, C.; Wu, F. Genome-wide identification, characterization and expression analysis of xyloglucan endotransglucosylase/hydrolase genes family in barley (Hordeum vulgare) (2019), Molecules, 24, 1935 .
[Witasari 2019] Witasari, L.D.; Huang, F.C.; Hoffmann, T.; Rozhon, W.; Fry, S.C.; Schwab, W. Higher expression of the strawberry xyloglucan endotransglucosylase/hydrolase genes FvXTH9 and FvXTH6 accelerates fruit ripening (2019), Plant J., 100, 1237-1253 .
[Stratilova 2019] Stratilova, B.; Firakova, Z.; Klaudiny, J.; Sestak, S.; Kozmon, S.; Strouhalova, D.; Garajova, S.; Ait-Mohand, F.; Horvathova, A.; Farkas, V.; Stratilova, E.; Hrmova, M. Engineering the acceptor substrate specificity in the xyloglucan endotransglycosylase TmXET6.3 from nasturtium seeds (Tropaeolum majus L.) (2019), Plant Mol. Biol., 100, 181-197 .
[Morales-Quintana 2019] Morales-Quintana, L.; Carrasco-Orellana, C.; Beltran, D.; Moya-Leon, M.A.; Herrera, R. Molecular insights of a xyloglucan endo-transglycosylase/hydrolase of radiata pine (PrXTH1) expressed in response to inclination kinetics and computational study (2019), Plant Physiol. Biochem., 136, 155-161 .
[Kuluev 2018] Kuluev, B.; Berezhneva, Z.; Knyazev, A.; Nikonorov, Y.; Chemeris, A. Role of PtrXTH1 and PnXTH1 genes encoding xyloglucan endo-transglycosylases in regulation of growth and adaptation of plants to stress factors (2018), Russ. J. Plant Physiol., 65, 38-48 .